acyl phosphatidylinositol mannoside (tuberculosis) (cpd15915) in ModelSEED biochemistry

formula C66H124O19P, charge -1, mass 1251.0

BiGG Ac1PIM1

Formed in:
- Palmitoyl-CoA + phosphatidylinositol mannoside (tuberculosis) <=> CoA + acyl phosphatidylinositol mannoside (tuberculosis) (rxn10764)
Consumed in:
- GDP-mannose + acyl phosphatidylinositol mannoside (tuberculosis) <=> GDP + H+ + acyl phosphatidylinositol mannoside di-mannose (tuberculosis) (rxn10757)